Caption: Pathways flagged from metabolomics analysis using MetaboAnalyst software. Signatory metabolites involved in each pathway are illustrated in the form of pie charts according to their relative intensities and presence across the different cultivars and treated groups. (A) The phenylpropanoid pathway, (B) the flavonoid pathway overlapping with the phenylpropanoid pathway (*), and (C) the linoleic acid pathway that showed the highest impact after pathway enrichment analysis, along with (D), the general secondary metabolite biosynthesis pathway. Some limitations in MetaboAnalyst prevented the mapping of all annotated metabolites (). The different colours indicate “Dunnart” infected (pink), “Dunnart control” (dark green), “SWK001” infected (red) and “SWK001” control (light green). The metabolites synthesised via the phenylpropanoid-and flavonoid pathways are some of the most widely occurring secondary metabolites that are involved in plant development and defence against abiotic and biotic stresses, such as phenolics, flavonoids, coumarins and lignin [,]. Both pathways are initiated with the conversion of phenylalanine to p-coumaroyl-CoA and have some overlap, as shown (*) in B. The presence and distribution of the phenolic compounds, from both the phenylpropanoid and flavonoid pathways, across the plant kingdom at a cellular, tissue and organ level emphasises the vast biological and biochemical functions important to the survival of plants [,]. Phenolics have been known to play important roles in plant-pathogen interactions as either pre-formed (phytoanticipins) or induced anti-pathogenic molecules (phytoalexins) []. Linoleic acids (C18:2) are unsaturated fatty acids that are prevalent in plant membranes, hence making them important for plant structure and maintaining water permeability and, additionally, are involved in the formation of jasmonate, which act as signalling molecules in response to tissue damage caused by insects, pathogens, herbivores or mechanical stress [].
Paper: Metabolomic Characterisation of Discriminatory Metabolites Involved in Halo Blight Disease in Oat Cultivars Caused by Pseudomonas syringae pv. coronafaciens. Chanel J. Pretorius, et al. Metabolites. 2022 Mar;12(3):248. PMC8950619, F9
Pathway figure: Metabolomic Characterisation of Discriminatory Metabolites Involved in Halo Blight Disease in Oat Cultivars Caused by Pseudomonas syringae pv. coronafaciens
